A KEGG ortholog group

[Pathways]
  Motor proteins (map04814)

[Functional classification]
  KEGG Orthology (KO) > Brite Hierarchies > Protein families: signaling and cellular processes > Cilium and associated proteins
  KEGG Orthology (KO) > Brite Hierarchies > Protein families: signaling and cellular processes > Cytoskeleton proteins
  Cilium and associated proteins > Motile cilia and associated proteins > Dynein arm
  Cytoskeleton proteins > Eukaryotic cytoskeleton proteins > Microtubules > Tubulin-binding proteins > Dyneins

This ortholog is dynein axonemal intermediate chain 4.
KEGG ortholog K24723
Symbol: DNAI4, WDR78

[Genes in model organisms]
  Homo sapiens (human): DNAI4
  Mus musculus (house mouse): Dnai4
  Drosophila melanogaster (fruit fly): CG13930, Dic61B
  Rattus norvegicus (rat): Dnai4
  Danio rerio (zebrafish): dnai4

[References]
  Zhang Y et al. Vertebrate Dynein-f depends on Wdr78 for axonemal localization and is essential for ciliary beat. J Mol Cell Biol 11:383-394 (2019) doi:10.1093/jmcb/mjy043
